A KEGG ortholog group

Functional classification:
  KEGG Orthology (KO) > Brite Hierarchies > Protein families: genetic information processing > Chaperones and folding catalysts
  Chaperones and folding catalysts > Protein folding catalysts > Peptidyl prolyl isomerase > Cyclophilin

This ortholog is NK-tumor recognition protein.
KEGG ortholog K12740
Symbol: NKTR

Genes in model organisms:
  Homo sapiens (human): NKTR
  Mus musculus (house mouse): Nktr
  Rattus norvegicus (rat): Nktr
  Danio rerio (zebrafish): nktr

References:
  Chambers CA et al. Expression of the NK-TR gene is required for NK-like activity in human T cells. J Immunol 152:2669-74 (1994) PMID:8144875
